Silencing of S100A4 downregulated the PI3K/Akt/mTOR pathway, enhanced autophagy, and promoted wound healing of rabbit cornea after alkali burn
S100A4 Silencing Facilitates Corneal Wound Healing After Alkali Burns by Promoting Autophagy via Blocking the PI3K/Akt/mTOR Signaling Pathway. Yulin Wang, et al. Invest Ophthalmol Vis Sci. 2020 Sep;61(11):19. PMC7490227, F10

Silencing of S100A4 downregulated the PI3K/Akt/mTOR pathway, enhanced autophagy, and promoted wound healing of rabbit cornea after alkali burn. After S100A4 silencing, the phosphorylation of the PI3K/Akt/mTOR was decreased significantly. The inhibition of the PI3K/Akt/mTOR pathway promoted the autophagy of rCSCs after alkali burn, led to the differentiation of rCSCs into corneal cells, and inhibited the proliferation, invasion, and migration of rCSCs, thereby promoting the wound healing after alkali burn.

Automatic matches of the figure's words to Homo sapiens gene names (unchecked): FGF3, MTOR, ATG4B
